MNXR177157: RXN-8294.c

Reaction: 1-(9Z,12Z-octadecadienoyl)-2-hexadecanoyl-3-beta-D-galactosyl-sn-glycerol (MNXM7974) = 1-(9Z-octadecenoyl)-2-hexadecanoyl-3-beta-D-galactosyl-sn-glycerol (MNXM9557)
Not balanced or not checked.
EC numbers: 1.14.99.-

The same reaction in each source database:
- ModelSEED rxn24761 (RXN-8294.c): 1-(9Z-octadecenoyl)-2-hexadecanoyl-3-O-beta-D-galactosyl-sn-glycerol = 2 H+ + 1-(9Z,12Z-octadecadienoyl)-2-hexadecanoyl-3-O-beta-D-galactosyl-sn-glycerol
- ModelSEED rxn24762 (RXN-8294.d): 1-(9Z-octadecenoyl)-2-hexadecanoyl-3-O-beta-D-galactosyl-sn-glycerol = 2 H+ + 1-(9Z,12Z-octadecadienoyl)-2-hexadecanoyl-3-O-beta-D-galactosyl-sn-glycerol
